Pathway: UMP biosynthesis via de novo pathway
Organism: Halorhodospira halophila (strain DSM 244 / SL1) (Ectothiorhodospira halophila (strain DSM 244 / SL1))

Class: Pyrimidine metabolism

Sub-pathway: (S)-dihydroorotate from bicarbonate
Step 2 of 3: Aspartate carbamoyltransferase catalytic subunit, gene pyrB (Hhal_0941), UniProt A1WVK5, EC 2.1.3.2
  carbamoyl phosphate + L-aspartate = N-carbamoyl-L-aspartate + phosphate + H(+) [RHEA:20013]
  Function: Catalyzes the condensation of carbamoyl phosphate and aspartate to form carbamoyl aspartate and inorganic phosphate, the committed step in the de novo pyrimidine nucleotide biosynthesis pathway.
  Evidence for the pathway: by sequence model
Step 3 of 3: Dihydroorotase, gene pyrC (Hhal_0730), UniProt A1WV00, EC 3.5.2.3
  (S)-dihydroorotate + H2O = N-carbamoyl-L-aspartate + H(+) [RHEA:24296]
  Cofactors: Zn(2+)
  Function: Catalyzes the reversible cyclization of carbamoyl aspartate to dihydroorotate.
  Evidence for the pathway: by sequence model

Sub-pathway: orotate from (S)-dihydroorotate (quinone route)
Step 1 of 1: Dihydroorotate dehydrogenase (quinone), gene pyrD (Hhal_0211), UniProt A1WTJ3, EC 1.3.5.2
  (S)-dihydroorotate + a quinone = orotate + a quinol [RHEA:30187]
  Cofactors: FMN
  Location: Cell membrane; Peripheral membrane protein
  Evidence for the pathway: by sequence model

Sub-pathway: UMP from orotate
Step 1 of 2: Orotate phosphoribosyltransferase, gene pyrE (Hhal_2292), UniProt A1WZE3, EC 2.4.2.10
  orotidine 5'-phosphate + diphosphate = orotate + 5-phospho-alpha-D-ribose 1-diphosphate [RHEA:10380]
  Cofactors: Mg(2+)
  Evidence for the pathway: by sequence model
Step 2 of 2: Orotidine 5'-phosphate decarboxylase, gene pyrF (Hhal_0559), UniProt A1WUI3, EC 4.1.1.23
  orotidine 5'-phosphate + H(+) = UMP + CO2 [RHEA:11596]
  Evidence for the pathway: by sequence model
